MNXR194490: reaction in the MetaNetX namespace

Reaction: a (9Z,12Z)-octadecadienoyl-containing triacyl-sn-glycerol (MNXM1089575) + an N-(36-hydroxyhexatriacontadienoyl)-sphing-4-enine (MNXM1133377) = an N-(36-(9Z,12Z-octadecadienoyloxy)-hexatriacontadienoyl)-sphing-4-enine (MNXM1133383) + a diacylglycerol (MNXM738567)
Not balanced or not checked.
Compounds:
- a (9Z,12Z)-octadecadienoyl-containing triacyl-sn-glycerol (MNXM1089575; chebi:144774), C6H5O6*3, charge 0, SMILES [*]C(=O)OCC(COC([*])=O)OC([*])=O
- an N-(36-hydroxyhexatriacontadienoyl)-sphing-4-enine (MNXM1133377; chebi:157649), C20H39NO4*, charge 0, SMILES CCCCCCCCCCCCC/C=C/[C@@H](O)[C@H](CO)NC(=O)[*]CO
- an N-(36-(9Z,12Z-octadecadienoyloxy)-hexatriacontadienoyl)-sphing-4-enine (MNXM1133383; chebi:157660), C37H67NO5*, charge 0, SMILES CCCCC/C=C\C/C=C\CCCCCCCC(=O)OC[*]C(=O)N[C@@H](CO)[C@H](O)/C=C/CCCCCCCCCCCC
- a diacylglycerol (MNXM738567; chebi:18035), C3H5O3*3, charge 0, SMILES [*]OCC(CO[*])O[*]

The same reaction in each source database:
- Rhea 65684: an N-(36-hydroxyhexatriacontadienoyl)-sphing-4-enine + a (9Z,12Z)-octadecadienoyl-containing triacyl-sn-glycerol = an N-(36-(9Z,12Z-octadecadienoyloxy)-hexatriacontadienoyl)-sphing-4-enine + a diacylglycerol
